EC 2.7.4.22: UMP kinase (BRENDA) (part 1 of 3)
Reaction: ATP + UMP = ADP + UDP
Class: Transferases > Transferring phosphorus-containing groups > Phosphotransferases with a phosphate group as acceptor
Synonyms: ATP:UMP phosphotransferase, HP0777 protein, More, pyrH, Rv2883c, SsUMPK, UMP kinase, UMP-kinase, UMPK, UMPKs, uridine monophosphate kinase, uridylate kinase, XC1936
BRENDA pathways: pyrimidine metabolism
KEGG pathways: Pyrimidine metabolism
MetaCyc pathways: UTP and CTP de novo biosynthesis

Labesse, G.; Bucurenci, N.; Douguet, D.; Sakamoto, H.; Landais, S.; Gagyi, C.; Gilles, A.M.; Barzu, O. Comparative modelling and immunochemical reactivity of Escherichia coli UMP kinase (2002), Biochem. Biophys. Res. Commun., 294, 173-179.
Organisms: Escherichia coli
Protein: pyrH (P0A7E9)
Natural substrates and products: ATP + UMP -> ADP + UDP
Substrates and products: ATP + UMP -> ADP + UDP (30°C, pH 7.4, 2 mM MgCl2)
Variants: D168N (as stable as wild-type); D174N (as stable as wild-type, impairs the function of the enzyme); D201N (impairs the function of the enzyme); D77N (affects enzyme activity and especially the allosteric regulation); L226Q (more insoluble than wild-type, impairs the stability of the enzyme); P141L (affects enzyme activity and especially the allosteric regulation); P141Q (more soluble than wild-type); R62H (as stable as wild-type, affects enzyme activity and especially the allosteric regulation)
Names used: UMP kinase

Fassy, F.; Krebs, O.; Lowinski, M.; Ferrari, P.; Winter, J.; Collard-Dutilleul, V.; Salahbey Hocini, K. UMP kinase from Streptococcus pneumoniae: evidence for co-operative ATP binding and allosteric regulation (2004), Biochem. J., 384, 619-627.
Organisms: Streptococcus pneumoniae
Protein: pyrH (Q97R83)
Natural substrates and products: ATP + UMP -> ADP + UDP
Substrates and products: ATP + UMP -> ADP + UDP (at 37°C, pH 7.5, in the presence of MnCl2 or MgCl2)
Metals and ions: MgCl2 (in the presence of MgCl2 the saturation kinetics of recombinant purified UMP kinase are hyperbolic for UMP and sigmoidal for ATP); MnCl2 (in the presence of MnCl2 the saturation kinetics of recombinant purified UMP kinase are hyperbolic for UMP and sigmoidal for ATP); UMP kinase is totally inactive in the absence of MgCl2 or MnCl2
Activators (+): GTP (increases the affinity for ATP)
Inhibitors (-): GTP (at high concentrations); UTP (decreases the affinity for ATP)
Ki: 0.14 mM for GTP (in the presence of MnCl2); 0.21 mM for GTP (in the presence of MgCl2); 0.21 mM for UTP (in the presence of MnCl2); 0.28 mM for UTP (in the presence of MgCl2)
KM: 0.1 mM for UMP (in the presence of MgCl2); 0.15 mM for UMP (in the presence of MnCl2)
kcat: 120 s-1 for ATP (in the presence of MnCl2); 175 s-1 for ATP (in the presence of MgCl2)
Specific activity: GTP and UTP are extremely poor substrates with an activity below 1 micromol/min/mg with MnCl2 or MgCl2; 66 µmol/min/mg (with MgCl2 and ATP as phosphate donor); 130 µmol/min/mg (with MnCl2 and ATP as phosphate donor); 135 µmol/min/mg (at pH 6.5, in the presence of MnCl2); 182 µmol/min/mg (at pH 6.5, in the presence of MgCl2); 274 µmol/min/mg (at pH 7.5, in the presence of MnCl2); 399 µmol/min/mg (at pH 7.5, in the presence of MgCl2); 666 µmol/min/mg (at pH 8.5, in the presence of MnCl2)
Subunits: calculations indicate a heptamer of the major form and a trimer of the minor one. Homoheptamers are not frequently observed and the major form may, rather, be a hexamer
Molecular weight: 26300 Da (mass spectroscopy, N-terminal sequencing); 87500 Da (minor form, gel filtration); 189000 Da (major form, representing two-thirds of the protein population, gel filtration)
pH optimum: below 6.5 with 2 mM ATP, in the presence of MgCl2; below 6.5 with 2 mM ATP, in the presence of MnCl2; 6.5 (with 4 mM ATP, in the presence of MgCl2); 7.1 (with 4 mM ATP, in the presence of MnCl2); 7.4 (with 10 mM ATP, in the presence of MgCl2); 7.8 (with 10 mM ATP, in the presence of MnCl2)
Storage: -80°C, 12 months storage, less than 10% loss of activity; 0°C, 6 h, less than 10% loss of activity
Cloning: expression in Escherichia coli BL21 (DE3)
Purification: the recombinant enzyme from Escherichia coli
Names used: UMP kinase

Serina, L.; Blondin, C.; Krin, E.; Sismeiro, O.; Danchin, A.; Sakamoto, H.; Gilles, A.M.; Barzu, O. Escherichia coli UMP-kinase, a member of the aspartokinase family, is a hexamer regulated by guanine nucleotides and UTP (1995), Biochemistry, 34, 5066-5074.
Organisms: Escherichia coli
Protein: pyrH (P0A7E9)
Natural substrates and products: ATP + UMP <=> ADP + UDP
Substrates and products: ATP + UMP <=> ADP + UDP (30°C, pH 7.4, 2 mM MgCl2); GTP + UMP <=> GDP + UDP (reaction rate is 3-5% of that with ATP); no reaction with dUMP, CMP, dCMP or TMP as substrate
Activators (+): cGMP (lower affinity or extent of activation than GTP); dGTP (lower affinity or extent of activation than GTP); dialdehyde-GTP (slight stimulatory effect, 30% maximal increase in UMP-kinase activity); GMP (lower affinity or extent of activation than GTP); GTP (activates only the wild-type, not the mutant D201N); guanosine (lower affinity or extent of activation than GTP)
Inhibitors (-): GTP (mutant D201N); guanylyl imidodiphosphate (mutant D201N); no inhibition by dUMP, CMP, dCMP or TMP; UTP
KM: 0.05 mM for UMP (at 1 mM ATP, wild-type); 0.11 mM for UMP (mutant D201N); 0.12 mM for ATP (at 1 mM UMP, wild-type); 0.32 mM for ATP (mutant D201N); 1 mM for GTP (wild-type)
Specific activity: 0.13 µmol/min/mg (mutant D201N, rate of the reverse reaction); 3.6 µmol/min/mg (mutant D201N, in the presence of 1 mM ATP and 1 mM UMP); 160 µmol/min/mg (wild-type, in the presence of ATP and GTP)
Variants: D201N (exhibits 10% of the wild-type activity, has altered stability and regulatory properties)
Subunits: hexamer (alpha6, sedimentation equilibrium)
Molecular weight: 25800 Da (monomer, calculated from amino acid sequence); 156000 Da (sedimentation equilibrium)
Thermal stability: 51 °C (mutant D201N is half-inactivated); 64 °C (wild-type protein is half-inactivated)
Storage: room temperature, 0.1 M borate buffer (pH 8.5), 2 months, no loss of activity
Cloning: overproduced in Escherichia coli
Purification: to homogeneity
Names used: UMP-kinase

Serina, L.; Bucurenci, N.; Gilles, A.M.; Surewicz, W.K.; Fabian, H.; Mantsch, H.H.; Takahashi, M.; Petrescu, I.; Batelier, G.; Barzu, O. Structural properties of UMP-kinase from Escherichia coli: modulation of protein solubility by pH and UTP (1996), Biochemistry, 35, 7003-7011.
Organisms: Escherichia coli
Protein: pyrH (P0A7E9)
Natural substrates and products: ATP + UMP -> ADP + UDP
Substrates and products: ATP + UMP -> ADP + UDP (30°C, pH 7.4, 5 mM MgCl2)
Activators (+): GTP
Inhibitors (-): UTP
KM: 0.043 mM for UMP (wild-type, at pH 7.4); 0.048 mM for ATP (wild-type, at pH 6.0); 0.052 mM for UMP (mutant D159N, at pH 7.4); 0.095 mM for ATP (mutant D159N, at pH 6.0); 0.12 mM for ATP (wild-type, at pH 7.4); 0.17 mM for UMP (wild-type, at pH 6.0); 0.27 mM for UMP (mutant D159N, at pH 6.0); 0.286 mM for ATP (mutant D159N, at pH 7.4)
Specific activity: 105 µmol/min/mg (wild-type, at pH 6.0); 128 µmol/min/mg (mutant D159N, at pH 6.0); 128 µmol/min/mg (wild-type, at pH 7.4); 153 µmol/min/mg (mutant D159N, at pH 7.4)
Variants: D159N (appears at neutral pH almost exclusively as a hexamer)
Subunits: hexamer (alpha6, gel filtration)
Molecular weight: 25800 Da (monomer, SDS-PAGE); 32100 Da (mutant D159N, monomer, sedimentation velocity at pH 9.0); 32800 Da (wild-type, monomer, sedimentation velocity at pH 9.0); 35300 Da (mutant D159N, monomer, sedimentation velocity at pH 7.4); 59400 Da (wild-type, dimer, sedimentation velocity at pH 6.0); 145300 Da (wild-type, hexamer, sedimentation velocity at pH 9.0); 146400 Da (mutant D159N, hexamer, sedimentation velocity at pH 9.0); 147400 Da (mutant D159N, hexamer, sedimentation velocity at pH 7.4); 150000 Da (gel filtration); 157000 Da (wild-type, hexamer, sedimentation velocity at pH 6.0); 297400 Da (wild-type, oligomer, sedimentation velocity at pH 9.0); 482900 Da (wild-type, oligomer, sedimentation velocity at pH 6.0)
pH stability: 4-10
Thermal stability: 61.6 °C (Tm); 62.7 °C (Tm in the presence of 0.1 mM GTP); 63.7 °C (Tm in the presence of 1 mM ATP); 65.8 °C (Tm in the presence of 1 mM GTP); 69.8 °C (Tm in the presence of 5 mM GTP); 74.6 °C (Tm in the presence of 0.1 mM UTP); 75.6 °C (Tm in the presence of 1 mM UMP); 82.4 °C (Tm in the presence of 1 mM UTP); 86.5 °C (Tm in the presence of 5 mM UTP)
Purification: wild-type and mutant D159N
Names used: UMP-kinase

Gagyi, C.; Bucurenci, N.; Sirbu, O.; Labesse, G.; Ionescu, M.; Ofiteru, A.; Assairi, L.; Landais, S.; Danchin, A.; Barzu, O.; Gilles, A.M. UMP kinase from the Gram-positive bacterium Bacillus subtilis is strongly dependent on GTP for optimal activity (2003), Eur. J. Biochem., 270, 3196-3204.
Organisms: Bacillus subtilis, Escherichia coli
Protein: pyrH (O31749) [Bacillus subtilis]; pyrH (P0A7E9) [Escherichia coli]
Natural substrates and products: ATP + UMP -> ADP + UDP [Escherichia coli, Bacillus subtilis]
Substrates and products: ATP + 5-fluoro-UMP -> ADP + 5-fluoro-UDP [Escherichia coli, Bacillus subtilis]; ATP + 6-aza-UMP -> ADP + 6-aza-UDP [Escherichia coli, Bacillus subtilis]; ATP + UMP -> ADP + UDP (pH 7.4, 2 mM MgCl2, 30°C) [Escherichia coli, Bacillus subtilis]
Activators (+): 3'-anthraniloyl-2'-deoxyguanosine-5'-triphosphate [Bacillus subtilis]; dGTP [Bacillus subtilis]; GTP (half-maximum activation is reached at 0.1 mM GTP, in the absence of GTP the enzyme exhibits less than 10% of its maximum activity) [Bacillus subtilis]
Inhibitors (-): UTP [Bacillus subtilis]
Ki: 0.022 mM for UTP [Bacillus subtilis]
KM: 0.008 mM for UMP (in the absence of GTP) [Bacillus subtilis]; 0.03 mM for UMP (in the presence of GTP) [Bacillus subtilis]; 0.05 mM for UMP [Escherichia coli]; 0.11 mM for 5-fluoro-UMP [Escherichia coli]; 0.12 mM for 5-fluoro-UMP [Bacillus subtilis]; 0.14 mM for 6-aza-UMP [Bacillus subtilis]; 0.71 mM for 6-aza-UMP [Escherichia coli]; 0.9 mM for ATP [Bacillus subtilis]
Specific activity: 0.6 µmol/min/mg (with 6-aza-UMP as substrate) [Bacillus subtilis]; 24 µmol/min/mg (with 5-fluoro-UMP as substrate) [Bacillus subtilis]; 25 µmol/min/mg (His-tagged protein) [Bacillus subtilis]; 26 µmol/min/mg (native protein) [Bacillus subtilis]; 67 µmol/min/mg (with 6-aza-UMP as substrate) [Escherichia coli]; 126 µmol/min/mg (with UMP as substrate) [Escherichia coli]; 162 µmol/min/mg (with 5-fluoro-UMP as substrate) [Escherichia coli]
Subunits: hexamer (alpha6, gel filtration) [Bacillus subtilis]
Molecular weight: 26080 Da (monomer, calculated from amino acid sequence) [Bacillus subtilis]; 26080 Da (monomer, mass spectroscopy) [Bacillus subtilis]; 28120 Da (His-tagged protein, monomer, mass spectroscopy) [Bacillus subtilis]; 28250 Da (His-tagged protein, monomer, calculated from amino acid sequence) [Bacillus subtilis]; 154000 Da (gel filtration) [Bacillus subtilis]
Thermal stability: 42 °C (half-maximal inactivation) [Bacillus subtilis]; 70 °C (half-maximal inactivation in the presence of 1 mM UTP) [Bacillus subtilis]
Storage: room temperature, 50 mM Tris-HCl (pH 7.4), 0.1 M NaCl, 2 mM UTP, 2 weeks, no loss of activity [Bacillus subtilis]
Cloning: expression in Escherichia coli strain BL21(DE3)/pDIA17 [Bacillus subtilis]
Names used: UMP kinase [Escherichia coli, Bacillus subtilis]

Bucurenci, N.; Serina, L.; Zaharia, C.; Landais, S.; Danchin, A.; Barzu, O. Mutational analysis of UMP kinase from Escherichia coli (1998), J. Bacteriol., 180, 473-477.
Organisms: Escherichia coli
Protein: pyrH (P0A7E9)
Natural substrates and products: ATP + UMP -> ADP + UDP
Substrates and products: ATP + UMP -> ADP + UDP (30°C, pH 6, 7.4 or 8, 2 mM MgCl2)
Activators (+): GTP (most effective at pH 8 and a high (1 mM) UMP concentration)
Inhibitors (-): GTP (mutant D201N is inhibited by GTP above 0.2 mM); UTP (the inhibitory effect is maximal at pH 8 and a low (0.1 mM) UMP concentration)
KM: 0.03 mM for ATP (mutant D146N, at pH 6); 0.043 mM for UMP (wild-type, at pH 8); 0.048 mM for ATP (wild-type, at pH 6); 0.052 mM for UMP (mutant D159N, at pH 8); 0.059 mM for UMP (mutant D146N, at pH 8); 0.06 mM for UMP (mutant D168N, at pH 8); 0.095 mM for ATP (mutant D159N, at pH 6); 0.1 mM for ATP (mutant D146N, at pH 8); 0.12 mM for ATP (mutant D77N, at pH 6); 0.12 mM for ATP (wild-type, at pH 8); 0.14 mM for ATP (mutant D168N, at pH 6); 0.17 mM for ATP (mutant D174N, at pH 6); 0.17 mM for UMP (wild-type, at pH 6); 0.2 mM for ATP (mutant D201N, at pH 6); 0.22 mM for UMP (mutant D201N, at pH 8); 0.24 mM for ATP (mutant R62H, at pH 6); 0.27 mM for UMP (mutant D159N, at pH 6); 0.29 mM for ATP (mutant D159N, at pH 8); 0.31 mM for ATP (mutant D174N, at pH 8); 0.31 mM for UMP (mutant D174N, at pH 8); 0.32 mM for UMP (mutant D168N, at pH 6); 0.32 mM for UMP (mutant R62H, at pH 8); 0.42 mM for ATP (mutant D168N, at pH 8); 0.45 mM for UMP (mutant D146N, at pH 6); 0.46 mM for ATP (mutant D201N, at pH 8); 0.47 mM for UMP (mutant D77N, at pH 8); 0.48 mM for ATP (mutant D77N, at pH 8); 0.86 mM for UMP (mutant D201N, at pH 6); 1.26 mM for UMP (mutant R62H, at pH 6); 1.78 mM for UMP (mutant D77N, at pH 6); 3 mM for ATP (mutant R62H, at pH 8); 3.7 mM for UMP (mutant D174N, at pH 6)
Specific activity: 0.15 µmol/min/mg (mutant D146N, at pH 6); 0.32 µmol/min/mg (mutant D146N, at pH 8); 1.04 µmol/min/mg (mutant D201N, at pH 6); 1.5 µmol/min/mg (mutant R62H, at pH 6); 1.9 µmol/min/mg (mutant D77N, at pH 6); 4.4 µmol/min/mg (mutant R62H, at pH 8); 8.2 µmol/min/mg (mutant D201N, at pH 8); 8.2 µmol/min/mg (mutant D77N, at pH 8); 32 µmol/min/mg (mutant D174N, at pH 6); 45 µmol/min/mg (mutant D174N, at pH 8); 63 µmol/min/mg (mutant D168N, at pH 6); 86.6 µmol/min/mg (mutant D168N, at pH 8); 105 µmol/min/mg (wild-type, at pH 6); 128 µmol/min/mg (mutant D159N, at pH 6); 128 µmol/min/mg (wild-type, at pH 8); 153 µmol/min/mg (mutant D159N, at pH 8)
Variants: D146N (84% of wild-type activity in the pellet of the sonicated bacterial extract); D159N (exhibits higher solubility than the wild-type protein at neutral pH, 10% of wild-type activity in the pellet of the sonicated bacterial extract); D168N (97% of wild-type activity in the pellet of the sonicated bacterial extract); D174N (loss of two-thirds of its activity after 3 months storage at 4°C in 50 mM Tris-HCl (pH 7.4), 98% of wild-type activity in the pellet of the sonicated bacterial extract); D201N (exhibits higher solubility than the wild-type protein at neutral pH, 42% of wild-type activity in the pellet of the sonicated bacterial extract); D77N (84% of wild-type activity in the pellet of the sonicated bacterial extract, insensitive to activation by GTP); R62H (83% of wild-type activity in the pellet of the sonicated bacterial extract, insensitive to activation by GTP)
Subunits: hexamer (alpha6, gel filtration)
Molecular weight: 150000 Da (gel filtration)
Thermal stability: 48 °C (Tm for mutant D201N); 52 °C (Tm for mutant D77N); 59-62 °C (mutants R62H, D146N, D168N and D174N are half inactivated between 59 and 62°C); 63 °C (wild-type Tm); 73 °C (Tm for mutant D159N)
Storage: 4°C, 50 mM Tris-HCl (pH 7.4), several months, no significant loss of activity. An exception is mutant D174N, which loses two-thirds of its activity after 3 months at 4°C
Application: drug development (potential target for antibacterial drugs)
Names used: UMP kinase

Landais, S.; Gounon, P.; Laurent-Winter, C.; Mazie, J.C.; Danchin, A.; Barzu, O.; Sakamoto, H. Immunochemical analysis of UMP kinase from Escherichia coli (1999), J. Bacteriol., 181, 833-840.
Organisms: Escherichia coli
Protein: pyrH (P0A7E9)
Natural substrates and products: ATP + UMP -> ADP + UDP
Substrates and products: ATP + UMP -> ADP + UDP (30°C, pH 7.4)
Localisation: cytoplasm (near the bacterial membranes)
Variants: D174N (the enzyme is not recognized by a monoclonal antibody)
Subunits: x * 26000, SDS-PAGE
Molecular weight: 26000 Da (x * 26000, SDS-PAGE)
pI: 7.24 (isoelectric focusing)
Storage: 4°C, 50 mM Tris-HCl (pH 7.4) as insoluble proteins, after solubilization with 0.1 M borate (pH 9) or with 1 mM UTP in 50 mM Tris-HCl (pH 7.4), the enzyme is fully active
Cloning: expression in Escherichia coli BL21(DE3)/pDIA17
Names used: UMP kinase

Ingraham, J.L.; Neuhard, J. Cold-sensitive mutants of Salmonella typhimurium defective in uridine monophosphate kinase (pyrH) (1972), J. Biol. Chem., 247, 6259-6265.
Organisms: Salmonella enterica subsp. enterica serovar Typhimurium, Salmonella enterica subsp. enterica serovar Typhimurium JL1019, Salmonella enterica subsp. enterica serovar Typhimurium JL1219, Salmonella enterica subsp. enterica serovar Typhimurium JL1220, Salmonella enterica subsp. enterica serovar Typhimurium JL1269, Salmonella enterica subsp. enterica serovar Typhimurium KP1217
Protein: pyrH (P65933) (pyrH (P65933): uracil, genotype: pyrC1502; pyrH (P65933): genotype: pyrH1608, udk+; pyrH (P65933): genotype: pyrH1609, udk-10; pyrH (P65933): genotype: pyrH1609, udk+; pyrH (P65933): genotype: pyrH+, udk+) [Salmonella enterica subsp. enterica serovar Typhimurium]; pyrH (P65933) (uracil, genotype: pyrC1502) [Salmonella enterica subsp. enterica serovar Typhimurium JL1019]; pyrH (P65933) (genotype: pyrH1608, udk+) [Salmonella enterica subsp. enterica serovar Typhimurium JL1219]; pyrH (P65933) (genotype: pyrH1609, udk-10) [Salmonella enterica subsp. enterica serovar Typhimurium JL1220]; pyrH (P65933) (genotype: pyrH1609, udk+) [Salmonella enterica subsp. enterica serovar Typhimurium JL1269]; pyrH (P65933) (genotype: pyrH+, udk+) [Salmonella enterica subsp. enterica serovar Typhimurium KP1217]
Natural substrates and products: ATP + UMP -> ADP + UDP [Salmonella enterica subsp. enterica serovar Typhimurium, Salmonella enterica subsp. enterica serovar Typhimurium JL1220, Salmonella enterica subsp. enterica serovar Typhimurium JL1269, Salmonella enterica subsp. enterica serovar Typhimurium JL1019, Salmonella enterica subsp. enterica serovar Typhimurium JL1219, Salmonella enterica subsp. enterica serovar Typhimurium KP1217]
Substrates and products: ATP + UMP -> ADP + UDP (37°C, pH 7.8, 7.5 mM MgCl2) [Salmonella enterica subsp. enterica serovar Typhimurium, Salmonella enterica subsp. enterica serovar Typhimurium JL1220, Salmonella enterica subsp. enterica serovar Typhimurium JL1269, Salmonella enterica subsp. enterica serovar Typhimurium JL1019, Salmonella enterica subsp. enterica serovar Typhimurium JL1219, Salmonella enterica subsp. enterica serovar Typhimurium KP1217]
Specific activity: 0.003 µmol/min/mg [Salmonella enterica subsp. enterica serovar Typhimurium]; 0.006 µmol/min/mg [Salmonella enterica subsp. enterica serovar Typhimurium]; 0.011 µmol/min/mg (0-45% ammonium sulfate precipitate) [Salmonella enterica subsp. enterica serovar Typhimurium]; 0.014 µmol/min/mg [Salmonella enterica subsp. enterica serovar Typhimurium]; 0.018 µmol/min/mg [Salmonella enterica subsp. enterica serovar Typhimurium]; 0.019 µmol/min/mg [Salmonella enterica subsp. enterica serovar Typhimurium]; 0.031 µmol/min/mg [Salmonella enterica subsp. enterica serovar Typhimurium]; 0.033 µmol/min/mg (45-55% ammonium sulfate precipitate) [Salmonella enterica subsp. enterica serovar Typhimurium]; 0.053 µmol/min/mg (55-80% ammonium sulfate precipitate) [Salmonella enterica subsp. enterica serovar Typhimurium]
Names used: UMP kinase [Salmonella enterica subsp. enterica serovar Typhimurium]; uridine monophosphate kinase [Salmonella enterica subsp. enterica serovar Typhimurium]

Briozzo, P.; Evrin, C.; Meyer, P.; Assairi, L.; Joly, N.; Barzu, O.; Gilles, A.M. Structure of Escherichia coli UMP kinase differs from that of other nucleoside monophosphate kinases and sheds new light on enzyme regulation (2005), J. Biol. Chem., 280, 25533-25540.
Organisms: Escherichia coli
Protein: pyrH (P0A7E9)
Natural substrates and products: ATP + UMP -> ADP + UDP
Substrates and products: ATP + UMP -> ADP + UDP (at 30°C, pH 7.4, in the presence of 2 mM MgCl2)
Activators (+): GTP
Inhibitors (-): UTP
KM: 0.05 mM for UMP (wild-type); 0.056 mM for UMP (mutant N140A); 0.083 mM for ATP (mutant N140A); 0.16 mM for ATP (wild-type); 0.19 mM for UMP (mutant T138A); 0.29 mM for ATP (mutant T138A); 0.42 mM for ATP (mutant T138A/N140A); 0.6 mM for UMP (mutant T138A/N140A)
Specific activity: 52 µmol/min/mg (mutant N140A); 88 µmol/min/mg (mutant T138A); 90 µmol/min/mg (mutant T138A/N140A); 96 µmol/min/mg (wild-type)
Variants: N140A (decreases half-denaturation temperature of UMP kinase by around 10°C, moderate loss of sensitivity to UTP inhibition, important loss in activation by GTP); T138A (decreases half-denaturation temperature of UMP kinase by around 10°C, results in 4times higher Km for UMP, moderate loss of sensitivity to UTP inhibition, important loss in activation by GTP); T138A/N140A (decreases half-denaturation temperature of UMP kinase by around 25°C, increases the apparant Km for ATP and UMP by a factor of 2.6 and 12, respectively)
Subunits: hexamer (crystal structure)
Thermal stability: 43 °C (mutant T138A/N140A, temperature of half-inactivation); 56 °C (mutant T138A, temperature of half-inactivation); 59 °C (mutant N140A, temperature of half-inactivation); 68 °C (wild-type, temperature of half-inactivation)
Crystal structure: bound to the UMP substrate, resolved at 2.3 A resolution, bound to the UDP product, resolved at 2.6 A resolution, bound to UTP, resolved at 2.45 A resolution
Cloning: expression in Escherichia coli BL21 (DE3)
Application: drug development (as bacterial UMP kinases have no counterpart in eukaryotes, the information provided here can help the design of new antibiotics)
Names used: UMP kinase

Marco-Marํn, C.; Gil-Ortiz, F.; Rubio, V. The crystal structure of Pyrococcus furiosus UMP kinase provides insight into catalysis and regulation in microbial pyrimidine nucleotide biosynthesis (2005), J. Mol. Biol., 352, 438-454.
Organisms: Pyrococcus furiosus
Protein: pyrH (Q8U122)
Natural substrates and products: ATP + UMP -> ADP + UDP
Metals and ions: Mg2+ (the crystal structure contains two bound Mg ions, of which one helps stabilize the transition state)
Subunits: hexamer (alpha6, organized as a dimer of trimers, crystal structure)
Crystal structure: resolved at 2.4 A resolution. Complexed with AMP-PNP, resolved at 3 A resolution. Complexed with AMP-PNP and UMP, resolved at 2.55 A resolution
Application: drug development (UMP kinase may be a potential antimicrobial target)
Names used: UMP kinase; UMPK

Sakamoto, H.; Landais, S.; Evrin, C.; Laurent-Winter, C.; Barzu, O.; Kelln, R.A. Structure-function relationships of UMP kinases from pyrH mutants of Gram-negative bacteria (2004), Microbiology, 150, 2153-2159.
Organisms: Escherichia coli, Salmonella enterica subsp. enterica serovar Typhimurium
Protein: pyrH (P0A7E9) (pyrH (P0A7E9): wild type; pyrH (P0A7E9): strain KUR1244/K12 pyrH (high dose); pyrH (P0A7E9): strain KUR1244/K12 pyrH (low dose)) [Escherichia coli]; pyrH (P65933) (serovar Typhimurum) [Salmonella enterica subsp. enterica serovar Typhimurium]
Natural substrates and products: ATP + UMP -> ADP + UDP [Escherichia coli, Salmonella enterica subsp. enterica serovar Typhimurium]
Substrates and products: ATP + UMP -> ADP + UDP (30°C, pH 7.4) [Escherichia coli, Salmonella enterica subsp. enterica serovar Typhimurium]
Activators (+): GTP [Salmonella enterica subsp. enterica serovar Typhimurium]
Inhibitors (-): UTP [Salmonella enterica subsp. enterica serovar Typhimurium]
Specific activity: 0.003 µmol/min/mg [Escherichia coli]; 0.034 µmol/min/mg [Escherichia coli]; 0.1 µmol/min/mg [Escherichia coli]; 2.4 µmol/min/mg [Escherichia coli]; 7.2 µmol/min/mg (mutant D201G) [Salmonella enterica subsp. enterica serovar Typhimurium]; 50 µmol/min/mg (wild-type) [Salmonella enterica subsp. enterica serovar Typhimurium]
Variants: A122T (activity decreased to 26% of the wild-type) [Salmonella enterica subsp. enterica serovar Typhimurium]; D201G (activity decreased to 16% of the wild-type, significant loss of sensitivity to activation by GTP) [Salmonella enterica subsp. enterica serovar Typhimurium]; D201N/E241D (activity decreased to 1% of the wild-type) [Salmonella enterica subsp. enterica serovar Typhimurium]; G232D (resistance to heat denaturation is altered, catalytic avtivity is reduced to 17% of the wild-type) [Escherichia coli]; R11H (lowered catalytic activity, 45% of the wild-type, resistance to heat denaturation is impaired) [Escherichia coli]
Thermal stability: 55 °C (Tm of mutant R11H) [Escherichia coli]; 57 °C (Tm of mutant G232D) [Escherichia coli]; 63 °C (Tm of the wild-type) [Escherichia coli]; 63 °C (Tm of wild-type and mutant D201G) [Salmonella enterica subsp. enterica serovar Typhimurium]
Names used: UMP kinase [Escherichia coli, Salmonella enterica subsp. enterica serovar Typhimurium]; uridine monophosphate kinase [Escherichia coli, Salmonella enterica subsp. enterica serovar Typhimurium]

Tu, J.L.; Chin, K.H.; Wang, A.H.; Chou, S.H. The crystallization of apo-form UMP kinase from Xanthomonas campestris is significantly improved in a strong magnetic field (2007), Acta Crystallogr. Sect. F, 63, 438-442.
Organisms: Xanthomonas campestris, Xanthomonas campestris pv. campestris, Xanthomonas campestris pv. campestris 17
Protein: pathovar campestris, strain 17, gene XC1936 [Xanthomonas campestris]; XC1936 gene fragment [Xanthomonas campestris pv. campestris, Xanthomonas campestris pv. campestris 17]
Natural substrates and products: bacterial UMP kinases are crucial enzymes that are responsible for microbial UTP biosynthesis, and bacterial UMPKs are specific for the phosphorylation of UMP only showing no dual activity in contrast to eukaryotic enzymes [Xanthomonas campestris]
Substrates and products: ATP + UMP <=> ADP + UDP [Xanthomonas campestris pv. campestris, Xanthomonas campestris pv. campestris 17]; the enzyme possesses well defined loop regions involved in substrate-analogue binding, overview [Xanthomonas campestris]
Subunits: hexamer (gel permeation) [Xanthomonas campestris pv. campestris]
Crystal structure: of the apo-form, crystallization improves by a strong magnetic field, optimum buffer for solubilization is 20 mM N-(2-acetamido)iminodiacetic acid, pH 6.8, 0.02% NaN3 and 5 mM 2-mercaptoethanol [Xanthomonas campestris pv. campestris]; purified recombinant SeMet-substituted apo-enzyme XC1936, crystallization in a strong magnetic field, protein in 5 mM 2-mercaptoethanol, 100 mM N-(2-acetamido)-2-iminodiacetic acid, pH 6.8, and 0.02% NaN3, optimization of the reservoir solution, 25°C, X-ray diffraction structure determination and analysis at 2.35 A resolution [Xanthomonas campestris]
Cloning: overexpression in Escherichia coli wild type and SeMet-substituted protein [Xanthomonas campestris pv. campestris]; overexpression of N-terminally His6-tagged SeMet-substituted XC1936 apo-form in Escherichia coli strain BL21(DE3) [Xanthomonas campestris]
Purification: of the recombinant protein [Xanthomonas campestris pv. campestris]; recombinant N-terminally His6-tagged SeMet-substituted XC1936 apo-form from Escherichia coli strain BL21(DE3) by nickel affinity chromatography and dialysis, the His-tag is cleaved off by tobacco etch virus protease [Xanthomonas campestris]
Renaturation: commentary [Xanthomonas campestris pv. campestris]
Application: drug development (the enzyme is a target for antimicrobial drug development) [Xanthomonas campestris]
Names used: the enzyme belongs to the the amino-acid kinase superfamily [Xanthomonas campestris]; UMP kinase [Xanthomonas campestris pv. campestris]; UMPK [Xanthomonas campestris]; UMPKs [Xanthomonas campestris pv. campestris]; uridine monophosphate kinase [Xanthomonas campestris pv. campestris]; uridylate kinase [Xanthomonas campestris pv. campestris]; XC1936 [Xanthomonas campestris]

Jensen, K.S.; Johansson, E.; Jensen, K.F. Structural and enzymatic investigation of the Sulfolobus solfataricus uridylate kinase shows competitive UTP inhibition and the lack of GTP stimulation (2007), Biochemistry, 46, 2745-2757.
Organisms: Saccharolobus solfataricus
Protein: pyrH (Q97ZE2) (pyrH (Q97ZE2): strain P2, plasmid vector pUHE23-2, expression in Escherichia coli strain NF1830)
Reaction and mechanism: ATP + UMP = ADP + UDP (a sequential bi-bi reaction mechanism and, as a nucleophilic substitution reaction while both substrates are bound to the enzyme)
Natural substrates and products: ATP + UMP -> ADP + UDP (high substrate specificity toward UMP and ATP)
Substrates and products: ATP + dUMP -> ADP + dUDP (3.7% of the activity detected with UMP); ATP + UMP <=> ADP + UDP (low activity with dUMP as substrate, no activity with CMP, dTMP, AMP, IMP, XMP, GMP, low activity with dATP, GTP, CTP and UTP as substrate); no activity with CMP, dTMP, or the purine nucleotides (AMP, IMP, XMP, and GMP), ATP is by far the most effective phosphoryl donor, although a very weak activity (less than 1% of ATP activity) is seen with dATP, GTP, CTP, and UTP
Metals and ions: Cd2+ (precipitates in phosphate buffer); Cd2+ (causes severe precipitation problems in the phosphate buffer); Co2+; Mg2+; Mn2+; only one metal ion in the active site. This ion is coordinated with phosphate groups of both ATP and UMP
Activators (+): GTP (no influence, does not bind the enzyme); GTP no influence, GTP does not bind, unlike most bacteria, is not activated by GTP, UTP acts as a competitive inhibitor against both substrates, high concentration of UMP abolishes the inhibition of UTP at low ATP concentrations, indicating that UTP binds to the acceptor site (UMP site)
Inhibitors (-): ATP; CTP (no influence); CTP is not inhibitory; UMP; UTP (binds the enzyme, competitive inhibitor for both substrates; feedback inhibition, competitive inhibitor against both substrates)
Ki: 0.014 mM for UMP (in presence of 0.5 mM ATP); 0.097 mM for ATP (in presence of 0.1 mM UMP)
KM: 0.014 mM for UMP (in presence of 0.5 mM ATP at 60°C); 0.014 mM for UMP (radioactive assay, 500 microM ATP and 100 microM UMP, at 60°C, the more commonly used photometric assay using auxiliary enzymes is incompatible with high temperature); 0.081 mM for ATP (in presence of 0.1 mM UMP, at 60°C); 0.081 mM for ATP (radioactive assay, 500 microM ATP and 100 microM UMP, at 60°C, the more commonly used photometric assay using auxiliary enzymes is incompatible with high temperature)
kcat: 19 s-1 for UMP (radioactive assay, at 60°C, the more commonly used photometric assay using auxiliary enzymes is incompatible with high temperature)
Subunits: hexamer (gel flitration); hexamer (gel filtration and sedimentation experiments)
Molecular weight: 140000 Da (gel filtration); 140000 Da (gel flitration)
pH optimum: 7 (pH variation influences only turnover rate, at 60°C); 7 (variation of pH only influences the turnover number, at 60°C, 50 mM succinate/phosphate buffer, phosphate buffer, glycine buffer, assays are performed with 100 microM UMP, 500 microM ATP, and 10 mM MgCl2)
pH range: variation of pH only influences the turnover number; 4.5-10.7 (various buffers, at 60°C); 6-9
Crystal structure: ternary complex with UMP and the nonhydrolyzable ATP analogue alpha,beta-methylene-ATP (SsUMPK-UMP-AMPPCP), resolution 2.1 A, a complex with UMP (SsUMPK-UMP), resolution 2.2 A, a complex with UTP (SsUMPK-UTP), resolution 2.8 A, hanging drop vapor diffusion, protein solution (2UL) in 10 mM TRIS/Cl pH 7.6 with 4.6 mg/ml SSUMPK and 2 mM UMP and 5 mM MgCl2 mixed with 2 UL mother solution (0.65 M sodium acetate, 100 mM CdCl2, 0.1 M HEPES), pH 7.5; with ATP and UMP, with UMP, with UTP
Cloning: expression in Escherichia coli; plasmid vector pUHE23-2, expression in Escherichia coli strain NF1830
Purification: heating at 70°C, ammonium sulfate precipitation, and column chromatography on Dyematrex Gel Red A and the anion exchange materials DE52 and Q6. Minor amounts (around 2%) of a smaller 15 kDa protein, presumably an SsUMPK degradation product, co-purified with SsUMP.; of the recombinant protein
Names used: pyrH; SsUMPK; UMP kinase; UMPK; uridine monophosphate kinase; uridylate kinase